Text mining of the figure suggests these Homo sapiens genes: CDX2, GATA4, SI, HGF

Caption: Cellular and molecular targets of MTX, 5FU and irinotecan in the small intestine of the AT. In the small intestine, the barrier provided by the small IECs (white) ensures a segregation between luminal microbiota and the mucosal immune system. In the crypts, the intestinal epithelial stem cells (pink) share their niche with stromal (blue), dentritic cells (green) and macrophages (yellow), and ensure the continuous renewal of the epithelial cell layer. After differentiation, IECs migrate up the crypt–villus axis (dashed) arrow. Goblet (brown) and Paneth (purple) cells secrete mucus and antimicrobial proteins to exclude microbiota. The release of sIgA further contributes to this barrier function. M cells and goblet cells mediate transport of luminal antigens and live microbiota across the epithelial barrier to dendritic cells (green), and macrophages sample the lumen through transepithelial dendrites. Pathogen recognition receptors such as TLRs recognize conserved microbial-associated molecular motifs and pathogen-specific virulence properties. TLRs induce cytokines on ligation to signal molecules via NF-kappaB activation and the MAPK pathway. Cytotoxics MTX, 5FU, and irinotecan impair different normal epithelial intestinal functions via different mechanisms:(1) MTX enhances the production of ROS and RNS, probably formed by phagocytes in the inflammatory regions of the small intestine, which trigger the activation of TLR4, and downstream NF-kappaB and MAPK pathways leading to elevated levels of MIP-2, TNF-alpha, and IL-1beta.(2) MTX impairs cell–cell adhesion by destabilizing the interaction between ZO-1 and claudin-4 and altering the normal expression levels of claudin-2 (increased), claudin-4 (decreased) and occludin. Irinotecan has been shown to decrease claudin-1 and occludin expression in both the small and large intestine. This might be due to the increased expression of TNF-alpha, IL-1beta, MIP-2, and TLR4. MTX also causes the formation of RNS that probably act together with ROS in damaging small intestinal cells, either in the MLNs or the spleen.(3) MTX increases the risk in Escherichia coli translocation and both MTX and 5FU have been shown to promote adherence of Candida albicans. Microbiota is also detected in irinotecan-treated rats.(4) MTX stimulates the levels of GLP-2, a peptide secreted from L-type entero-endocrine cells (green) of the distal small intestine and colon, in blood and might therefore be a potential marker for MTX-induced intestinal mucositis. The disruption of basal GLP-2 R signaling seems to play a role in irinotecan-induced intestinal injury as exogenous activation of the GLP-2 receptor ameliorates gut injury.(5) MTX downregulates the transcription factors Cdx2, GATA-4, and HNF-1alpha, which are important for intestinal development, differentiation, and gene expression. This is correlated with a decreased expression of the SI. Also enterocyte markers lactase, I-FABP, L-FABP, SGLT1, and GLUT5 are downregulated by MTX. In contrast, 5FU stimulates the activity of the Na+-dependent SGLT1 while the SGLT1 protein expression is decreased, resulting in a higher absorption of d-glucose.(6) MTX alters the expression of TFF3, which are predominantly synthesized by the goblet cells. TFFs play an important role in preserving the integrity of the epithelial barrier.(7) MTX, 5FU, and irinotecan induce p53-dependent apoptosis and cell cycle arrest in the epithelial stems cells of the deep crypts of the small intestine in the initial stage of mucositis. The degree of apoptosis seems to depend on the expression levels of members of the Bcl-2 family. Irinotecan, MTX, and 5FU also reduce the number of goblet cell numbers. In the mucosal regeneration phase, an upregulation of HGF and c-met can be noticed following MTX treatment while the Hh signaling seems to be important during the repair phase of the gut mucosa damage following 5FU.(8) GALT in the intestine has been considered a centre of mucosal immunity. 5FU has been shown to reduce the number of lymphocytes at the GALT effector sites and the levels of intestinal and respiratory tract IgA levels.(9) Endocannabinoids receptors are localized throughout the gut and predominantly located in the enteric nervous system expressed in cholinergic neurons. Receptor activation leads to relaxation in muscle cells (red) of the gut. MTX results in an overactive endocannabinoid system in the gut which might function to reduce intestinal inflammation.(10) 5FU and irinotecan alter the microbial composition of the gut. A decrease in Clostridium spp., Lactobacillus spp., and Streptococcus spp., and an increase in Escherichia spp. could be observed in the jejunum of 5FU-treated rats. In irinotecan-treated rats, a decrease in Bacteroides spp., Lactobacillus spp., and Bifidobacterium spp can be noticed, whereas Staphylococcus spp., Clostridium spp., and E. coli are increased.(11) Irinotecan and 5FU can cause dramatic changes in the ECM. Irinotecan results in the increase of total collagen deposits around crypts, but a decrease in collagen IV and fibronectin expression in the crypt region. Irinotecan and 5FU further alter the levels of MMP-2, -3, -9, and TIMP-1 and -2 in the jejunum. Also, the expression of the serine proteases uPA and tPA as well as PAI-1, known to play a role in MMP activation, is increased following irinotecan.
Paper: Dark Agouti rat model of chemotherapy-induced mucositis: Establishment and current state of the art. Barbara Vanhoecke, et al. Exp Biol Med (Maywood). 2015 Jun;240(6):725-741. PMC4935219, Figure 1
Pathway figure: Cellular and molecular targets of MTX, 5FU and irinotecan in the small intestine of the AT
